H4MPT (cpd00895) in ModelSEED biochemistry

formula C30H42N6O16P, charge -3, mass 773.0; SMILES C[C@@H]1Nc2nc(N)[nH]c(=O)c2N[C@H]1[C@@H](C)Nc1ccc(C[C@H](O)[C@H](O)[C@H](O)CO[C@H]2O[C@H](COP(=O)([O-])O[C@@H](CCC(=O)[O-])C(=O)[O-])[C@@H](O)[C@H]2O)cc1; InChIKey SCBIBGUJSMHIAI-LHIIQLEZSA-K

Synonyms: 1-(4-{(1R)-1-[(6S,7S)-2-amino-7-methyl-4-oxo-3,4,5,6,7,8-hexahydropteridin-6-yl]ethylamino}phenyl)-1-deoxy-5-O-[5-O-({[(1S)-1,3-dicarboxylatopropyl]oxy}phosphinato)-alpha-D-ribofuranosyl]-D-ribitol; 5,6,7,8-Tetrahydromethanopterin; 5,6,7,8-tetrahydromethanopterin; 5,6,7,8-tetrahydromethanopterin trianion; THMPT; Tetrahydromethanopterin; tetrahydromethanopterin

KEGG C01217; MetaCyc THMPT; ChEBI 58103; BiGG h4mpt

Formed in:
- Methanofuran + 5-Formyl-H4MPT => H+ + Formylmethanofuran + H4MPT (rxn02431, EC 2.3.1.101)
- CoM + 5-Methyl-H4MPT => H4MPT + Methyl CoM (rxn03020, EC 2.1.1.86)
- 7,8-Dihydromethanopterin + coenzyme ferredoxin 420-2 (reduced) <=> H4MPT + coenzyme ferredoxin 420-2 (oxidized) (rxn10540)
- 7,8-Dihydromethanopterin + 2 Donor-H2 <=> 2 H+ + H4MPT + 2 Acceptor (rxn20816)
- H2O + 5-Formyl-H4MPT => Formate + H+ + H4MPT (rxn23815)
- H2O + 3-Methyl-2-oxobutanoate + 5,10-Methylenetetrahydromethanopterin <=> 2-Dehydropantoate + H4MPT (rxn46480, EC 2.1.2.11)
- 2 Na+ [inside] + CoM [inside] + 5-Methyl-H4MPT [inside] <=> H4MPT [inside] + 2 Na+ [outside] + Methyl CoM [inside] (rxn53511)
Consumed in:
- NADP + H4MPT <=> NADPH + H+ + 7,8-Dihydromethanopterin (rxn02430, EC 1.5.1.47)
- Formaldehyde + H4MPT <=> H2O + 5,10-Methylenetetrahydromethanopterin (rxn07847, EC 4.2.1.147, 4.3.-.-)
- ATP + L-Glutamate + H4MPT <=> ADP + Phosphate + H+ + tetrahydrosarcinapterin (rxn10543, EC 6.3.2.33)
- L-Glutamate + GTP + H4MPT <=> Phosphate + GDP + H+ + tetrahydrosarcinapterin (rxn10544)
- Acetyl-CoA + H+ + H4MPT <=> CoA + CO + 5-Methyl-H4MPT (rxn15962, EC 1.2.7.4, 1.2.99.2)
- L-Serine + H4MPT <=> H2O + Glycine + 5,10-Methylenetetrahydromethanopterin (rxn15964, EC 2.1.2.-, 2.1.2.1)
- H+ + H4MPT + Formyl-methanofurans <=> 5-Formyl-H4MPT + Methanofurans (rxn17445, EC 2.3.1.101)
- NAD + H4MPT <=> NADH + H+ + 7,8-Dihydromethanopterin (rxn40164)
- H4MPT + Acceptor <=> 7,8-Dihydromethanopterin + Donor-H2 (rxn40752, EC 1.5.99.15)
- H+ + H4MPT + Formyl-methanofurans <=> Methanofurans (rxn44838, EC 2.3.1.101)
- H4MPT + Methylated-corrinoid-Fe-S-Proteins <=> H+ + MTAC (rxn45243)
- H4MPT => CoM + 5-Methyl-H4MPT (rxn45838, EC 2.1.1.86)
- H4MPT + NAD-P-OR-NOP <=> H+ + 7,8-Dihydromethanopterin + NADH-P-OR-NOP (rxn47358, EC 1.5.1.47)
- H+ + H4MPT + N-formylmethanofuran <=> MFR + N(5)-formyl-5,6,7,8-tetrahydromethanopterin (rxn49184)
- H4MPT + Sulfur-Acceptors <=> 2 H+ + 7,8-Dihydromethanopterin + Donor-H2 (rxn51607)
- H4MPT + a [methyl-Co(III) methoxylated-aromatic-compound-specific corrinoid protein] <=> H+ + a [Co(I) methoxylated-aromatic-compound-specific corrinoid protein] (rxn57888)
- H2O + Acetyl-CoA + H4MPT + 2 Oxidized-ferredoxins <=> CoA + CO2 + 2 H+ + 2 Reduced-ferredoxins (rxn58484)
- H4MPT [inside] + 2 Na+ [outside] => 2 Na+ [inside] + CoM [inside] + 5-Methyl-H4MPT [inside] (rxn59322)